Organism: Homo sapiens

Complexes listed under this subunit:
[this subunit] x2 [PDB; PDB:8ffy, PDB:7u2a, PDB:7u2b, PDB:7ydg, PDB:7tzb]

Subunit: SARS2